Reaction: Reduced glutathione + 1-Nitronaphthalene-7,8-oxide <-> 1-Nitro-7-hydroxy-8-glutathionyl-7,8-dihydronaphthalene (SABIO-RK)
Pathways: Metabolism of xenobiotics by cytochrome P450
KEGG Reaction: R07023